MNXR133800: pyruvate kinase

Reaction: 2-oxobutanoate (MNXM159) + ATP (MNXM3) = (E)-Phosphoenol-2-ketobutyrate (MNXM165320) + ADP (MNXM40333)
Not balanced or not checked.
Compounds:
- 2-oxobutanoate (MNXM159; chebi:16763), C4H5O3, charge -1, SMILES CCC(=O)C(=O)[O-]
- ATP (MNXM3; chebi:30616), C10H12N5O13P3, charge -4, SMILES NC1=NC=NC2=C1N=CN2[C@@H]1O[C@H](COP(=O)([O-])OP(=O)([O-])OP(=O)([O-])[O-])[C@@H](O)[C@H]1O
- (E)-Phosphoenol-2-ketobutyrate (MNXM165320; sabiorkM:23410)
- ADP (MNXM40333; chebi:456216), C10H12N5O10P2, charge -3, SMILES NC1=NC=NC2=C1N=CN2[C@@H]1O[C@H](COP(=O)([O-])OP(=O)([O-])[O-])[C@@H](O)[C@H]1O
EC numbers: 2.7.1.40 (pyruvate kinase)

The same reaction in each source database:
- SABIO-RK 9561: ADP + (E)-Phosphoenol-2-ketobutyrate = ATP + 2-Oxobutyrate
